Reep5 (MGI:MGI:1270152)
GO-CAM causal activity model. Organism: Mus musculus.

Other statements:
- Reep5 (located in endoplasmic reticulum) [PMID 34338405]